Curated chemical-gene interactions, Comparative Toxicogenomics Database
Organism: Rattus norvegicus

The compound results in increased expression of protein:
- Ccl11, Ccl2, Ccl22, Ccl5, Ccl7, Cd40lg, Cxcl10, Cxcl6, Ifng, Il7, Kitlg, Tnf (PMID 22956632)

Compound: GDC-0152 (MeSH C579046)
